pexel pnep

Organism: Plasmodium falciparum 3D7
Source: Malaria Parasite Metabolic Pathways (MPMP)

Proteins in the map:
- PF3D7_1102900: Plasmodium exported protein (hyp11), unknown function
- PF3D7_0631400: Pfmc-2TM Maurer's cleft two transmembrane protein
- PF3D7_0301500
- PF3D7_0601100: exported protein family 3 Plasmodium exported protein (hyp4), unknown function
- PF3D7_1001600: exported lipase 2
- PF3D7_0221500
- PF3D7_0532500
- PF3D7_0532600: Plasmodium exported protein, unknown function
- PF3D7_0220700: Plasmodium exported protein (hyp9), unknown function
- PF3D7_1016600: Plasmodium exported protein (PHISTc), unknown function
- PF3D7_1401100: DnaJ protein, putative
- PF3D7_0936400: ring-exported protein 4
- PF3D7_0425400: Plasmodium exported protein (PHISTa), unknown function
- PF3D7_1478000: gametocyte exported protein 17 Plasmodium exported protein (PHISTa), unknown function
- PF3D7_0937100: Plasmodium exported protein, unknown function
- PF3D7_1001800: Plasmodium exported protein (PHISTc), unknown function
- PF3D7_1013700: thioredoxin-like protein, putative
- PF3D7_1038700
- PF3D7_0424900: Plasmodium exported protein (PHISTa), unknown function
- PF3D7_1301900: Plasmodium exported protein, unknown function
- PF3D7_1038600: Plasmodium exported protein, unknown function
- PF3D7_1212100: peripheral plastid protein 1, putative
- PF3D7_0701400
- PF3D7_1039900: Plasmodium exported protein (hyp5), unknown function exported protein family 4
- PF3D7_1101500: Plasmodium exported protein (hyp5), unknown function exported protein family 4
- PF3D7_1478100
- PF3D7_0101100: exported protein family 4 Plasmodium exported protein (hyp5), unknown function
- PF3D7_0324300: Plasmodium exported protein (hyp5), unknown function exported protein family 4
- PF3D7_0631600: Plasmodium exported protein (hyp5), unknown function exported protein family 4
- PF3D7_0601000: exported protein family 4 Plasmodium exported protein (hyp5), unknown function
- PF3D7_0425300
- PF3D7_0935500: gametocyte exported protein 22 Plasmodium exported protein, unknown function
- PF3D7_1301200: glycophorin binding protein
- PF3D7_0301400: Plasmodium exported protein, unknown function
- PF3D7_0814100: conserved Plasmodium protein, unknown function
- PF3D7_0936600: Plasmodium exported protein (PHISTc), unknown function gametocyte exported protein 5
- PF3D7_1253900
- PF3D7_1301100
- PF3D7_1400900
- PF3D7_1479300
- PF3D7_0114500: Plasmodium exported protein (hyp10), unknown function
- PF3D7_1477300: Plasmodium exported protein (PHIST), unknown function
- PF3D7_0310400
- PF3D7_1034100: conserved Plasmodium protein, unknown function
- PF3D7_0201500: Plasmodium exported protein (hyp9), unknown function
- PF3D7_0422000: steroid dehydrogenase, putative
- PF3D7_1401200: Plasmodium exported protein, unknown function
- PF3D7_0219900: Plasmodium exported protein, unknown function
- PF3D7_1477000
- PF3D7_0901800
- PF3D7_0113900: Plasmodium exported protein (hyp8)
- PF3D7_0702100
- PF3D7_0104200: StAR-related lipid transfer protein
- PF3D7_1016900: early transcribed membrane protein 10.3, UIS4
- PF3D7_1001900: Plasmodium exported protein (hyp16), unknown function
- PF3D7_0401800: Plasmodium exported protein (PHISTb), unknown function
- PF3D7_0113700: heat shock protein 40, type II
- PF3D7_0402100
- PF3D7_0701900: Plasmodium exported protein, unknown function
- PF3D7_1149200: ring-infected erythrocyte surface antigen
- PF3D7_1102200
- PF3D7_1368000: conserved Plasmodium protein, unknown function
- PF3D7_1007000
- PF3D7_1252800
- PF3D7_0721100: conserved Plasmodium protein, unknown function
- PF3D7_1447700: conserved Plasmodium protein, unknown function
- PF3D7_0800800: Plasmodium exported protein (hyp7), unknown function
- PF3D7_0220500: Plasmodium exported protein (hyp2), unknown function
- PF3D7_0935700: Plasmodium exported protein, unknown function
- PF3D7_1232800: conserved Plasmodium protein, unknown function
- PF3D7_0929800: conserved Plasmodium protein, unknown function
- PF3D7_0830700: Plasmodium exported protein (hyp9), unknown function
- PF3D7_0719800: conserved Plasmodium protein, unknown function
- PF3D7_1253500: Plasmodium exported protein, unknown function
- PF3D7_1479100: Plasmodium exported protein, unknown function
- PF3D7_0936800: Plasmodium exported protein (PHISTc), unknown function
- PF3D7_0220100: DnaJ protein, putative
- PF3D7_1302000: EMP1-trafficking protein
- PF3D7_0501100: co-chaperone j domain protein jdp
- PF3D7_0402000: Plasmodium exported protein (PHISTa), unknown function
- PF3D7_0731300: Plasmodium exported protein (PHISTb), unknown function
- PF3D7_0201700: DnaJ protein, putative
- PF3D7_1102500: gametocyte exported protein 2 Plasmodium exported protein (PHISTb), unknown function
- PF3D7_0301800
- PF3D7_0115100: Plasmodium exported protein (PHISTa), unknown function
- PF3D7_0220200
- PF3D7_1001300
- PF3D7_1102600: gametocyte exported protein 14 Plasmodium exported protein, unknown function
- PF3D7_1149400: Plasmodium exported protein, unknown function
- PF3D7_0114300
- PF3D7_1100800: Pfmc-2TM Maurer's cleft two transmembrane protein
- PF3D7_0832200: Plasmodium exported protein (PHISTa-like), unknown function
- PF3D7_0831300: gametocyte exported protein 13 Plasmodium exported protein, unknown function
- PF3D7_1016700: Plasmodium exported protein (PHISTc), unknown function
- PF3D7_1101700: Pfmc-2TM Maurer's cleft two transmembrane protein
- PF3D7_0202200: EMP1-trafficking protein
- PF3D7_0601200: Pfmc-2TM Maurer's cleft two transmembrane protein
- PF3D7_0201400: Plasmodium exported protein (hyp10), unknown function
- PF3D7_1303000
- PF3D7_1002000
- PF3D7_1372300: Plasmodium exported protein (PHIST), unknown function
- PF3D7_0101200
- PF3D7_0222200
- PF3D7_0324200: Plasmodium exported protein (hyp4), unknown function exported protein family 3
- PF3D7_0631500: Plasmodium exported protein (hyp4), unknown function exported protein family 3
- PF3D7_0701500: Plasmodium exported protein (hyp4), unknown function exported protein family 3
- PF3D7_0831500: Plasmodium exported protein (PHIST), unknown function
- PF3D7_1039800: Plasmodium exported protein (hyp4), unknown function exported protein family 3
- PF3D7_1101600: exported protein family 3 Plasmodium exported protein (hyp4), unknown function
- PF3D7_0713100: Pfmc-2TM Maurer's cleft two transmembrane protein
- PF3D7_1039700: Pfmc-2TM Maurer's cleft two transmembrane protein
- PF3D7_0402400: Plasmodium exported protein, unknown function gametocyte exported protein 18
- PF3D7_0220300
- PF3D7_0936900
- PF3D7_0425100: Plasmodium exported protein (hyp6), unknown function
- PF3D7_1201200
- PF3D7_1401300: proline aminopeptidase
- PF3D7_1425900: protein hgh1, putative
- PF3D7_0902300: serine/threonine protein kinase, FIKK family
- PF3D7_0102300
- PF3D7_0936500
- PF3D7_0221200: Plasmodium exported protein (hyp15), unknown function
- PF3D7_0113300
- PF3D7_0901700: Plasmodium exported protein (hyp5), unknown function
- PF3D7_1016400: serine/threonine protein kinase, FIKK family
- PF3D7_0731700: Plasmodium exported protein (hyp9), unknown function
- PF3D7_1301700: cx3cl1-binding protein 2, gametocyte exported protein 7, GEXP7
- PF3D7_1476300: Plasmodium exported protein (PHISTb), unknown function
- PF3D7_0831400: Plasmodium exported protein, unknown function
- PF3D7_1252500: Plasmodium exported protein, unknown function
- PF3D7_1477200: Plasmodium exported protein (hyp15), unknown function
- PF3D7_0501000: Plasmodium exported protein, unknown function
- PF3D7_0301300
- PF3D7_0601700
- PF3D7_1016800
- PF3D7_1149100: Plasmodium exported protein, unknown function
- PF3D7_1478500
- PF3D7_1352900
- PF3D7_0700800: Pfmc-2TM Maurer's cleft two transmembrane protein
- PF3D7_0113400
- PF3D7_1000700
- PF3D7_0501200
- PF3D7_0701600: Pfmc-2TM Maurer's cleft two transmembrane protein
- PF3D7_0731200: Plasmodium exported protein, unknown function
- PF3D7_1478800: Plasmodium exported protein, unknown function
- PF3D7_0902500: serine/threonine protein kinase, FIKK family
- PF3D7_0112900
- PF3D7_0301600: Plasmodium exported protein (hyp1), unknown function gametocyte exported protein 21
- PF3D7_1253000: gametocyte exported protein 1 gametocyte erythrocyte cytosolic protein
- PF3D7_1039000: serine/threonine protein kinase, FIKK family
- PF3D7_0830600: Plasmodium exported protein (PHISTc), unknown function
- PF3D7_0424600: plasmodium exported protein (phistb)
- PF3D7_1016500: Plasmodium exported protein (PHISTc), unknown function
- PF3D7_1476900
- PF3D7_0221700
- PF3D7_0324100: Pfmc-2TM Maurer's cleft two transmembrane protein
- PF3D7_0424000
- PF3D7_0731100: gametocyte exported protein 11 EMP1-trafficking protein
- PF3D7_0800600: Plasmodium exported protein (PHISTa), unknown function
- PF3D7_0830900: Plasmodium exported protein, unknown function
- PF3D7_0101300
- PF3D7_0102600
- PF3D7_0113000: glutamic acid-rich protein
- PF3D7_0113200
- PF3D7_0114100: Pfmc-2TM Maurer's cleft two transmembrane protein
- PF3D7_0114200: Plasmodium exported protein (hyp4), unknown function exported protein family 3
- PF3D7_0201800: knob associated heat shock protein 40
- PF3D7_0201900: erythrocyte membrane protein 3
- PF3D7_0202000
- PF3D7_0219800: Plasmodium exported protein (PHISTc), unknown function
- PF3D7_0222100
- PF3D7_0424500: serine/threonine protein kinase, FIKK family
- PF3D7_0424700: serine/threonine protein kinase, FIKK family
- PF3D7_0500800
- PF3D7_0532300: Plasmodium exported protein (PHISTb), unknown function
- PF3D7_0532400: lysine-rich membrane-associated PHISTb protein
- PF3D7_0601500
- PF3D7_0631100: Plasmodium exported protein (PHISTb), unknown function
- PF3D7_0726100: Plasmodium exported protein, unknown function
- PF3D7_0730900: EMP1-trafficking protein
- PF3D7_0807700: serine protease DegP
